MNXR174314: DL 2

Reaction: a dextran fragment (MNXM17241) = DEXTRAN (MNXM733429) + H2O (WATER)
Not balanced or not checked.
Compounds:
- a dextran fragment (MNXM17241; metacycM:Dextran-Fragments)
- DEXTRAN (MNXM733429; seedM:cpd26850), C54H90O46*2, charge 0, SMILES [*]OC[C@H]1O[C@H](OC[C@H]2OC(OC[C@H]3O[C@H](OC[C@H]4O[C@H](OC[C@H]5O[C@H](OC[C@H]6O[C@H](O[*])[C@H](O)[C@@H](O)[C@@H]6O)[C@H](O)[C@@H](O[C@H]6O[C@H](CO[C@H]7O[C@H](CO)[C@@H](O)[C@H](O)[C@H]7O)[C@@H](O)[C@H](O)[C@H]6O)[C@@H]5O)[C@H](O)[C@@H](O)[C@@H]4O)[C@H](O)[C@@H](O)[C@@H]3O[C@H]3O[C@H](CO)[C@@H](O)[C@H](O)[C@H]3O)[C@H](O)[C@@H](O)[C@@H]2O)[C@H](O)[C@@H](O)[C@@H]1O
- H2O (WATER; mnx:WATER), H2O, charge 0, SMILES [H]O[H]
EC numbers: 3.2.1.11 (dextranase)

The same reaction in each source database:
- ModelSEED rxn17899 (DL 2; 1,6-alpha-D-glucan 6-glucanohydrolase; 3.2.1.11-RXN.c; 6-alpha-D-glucan 6-glucanohydrolase; alpha-D-1,6-glucan-6-glucanohydrolase; dextran hydrolase; dextranase; dextranase DL 2; endo-dextranase; endodextranase): H2O + DEXTRAN = Dextran-Fragments
